arctiin
Caenorhabditis elegans, Comparative Toxicogenomics Database, MeSH C077992

Arctiin results in increased expression of mRNA:
- hsf-1, jnk-1 (PMID 26141518)

Arctiin affects the localization of protein:
- daf-16 (PMID 26141518)

Interactions in context:
- arctiin inhibits the reaction [juglone results in increased expression of HSP-16.2 protein] (PMID 26141518)

Effects on cell and tissue processes:
- arctiin results in decreased aging, in Torso (PMID 26141518)
- DAF-16 protein promotes the reaction [arctiin results in decreased aging], in Torso (PMID 26141518)
- arctiin results in increased positive regulation of cellular response to oxidative stress, in Torso (PMID 26141518)
